Type: synthetic organic

Targets:
AKT serine/threonine kinase 1 [AKT1] (inhibitor, inhibition; pIC50 6.1; human; PMID 36197750)
AKT serine/threonine kinase 2 [AKT2] (inhibitor, inhibition; pIC50 7.1; human; PMID 36197750)
AKT serine/threonine kinase 3 [AKT3] (inhibitor, inhibition; pIC50 6.3; human; PMID 36197750)

Ligand: MS15